Pathway: coenzyme A biosynthesis
Organism: Anaeromyxobacter dehalogenans (strain 2CP-C)

Class: Cofactor biosynthesis

Sub-pathway: CoA from (R)-pantothenate
Step 1 of 5: Type III pantothenate kinase, gene coaX (Adeh_2387), UniProt Q2IKH9, EC 2.7.1.33
  (R)-pantothenate + ATP = (R)-4'-phosphopantothenate + ADP + H(+) [RHEA:16373]
  Cofactors: NH4(+), K(+)
  Location: Cytoplasm
  Function: Catalyzes the phosphorylation of pantothenate (Pan), the first step in CoA biosynthesis.
  Evidence for the pathway: by sequence model
Step 4 of 5: Phosphopantetheine adenylyltransferase, gene coaD (Adeh_1732), UniProt Q2IIM3, EC 2.7.7.3
  (R)-4'-phosphopantetheine + ATP + H(+) = 3'-dephospho-CoA + diphosphate [RHEA:19801]
  Cofactors: Mg(2+)
  Location: Cytoplasm
  Function: Reversibly transfers an adenylyl group from ATP to 4'-phosphopantetheine, yielding dephospho-CoA (dPCoA) and pyrophosphate.
  Evidence for the pathway: by sequence model
Step 5 of 5: Dephospho-CoA kinase, gene coaE (Adeh_2684), UniProt Q2ILC5, EC 2.7.1.24
  3'-dephospho-CoA + ATP = ADP + CoA + H(+) [RHEA:18245]
  Location: Cytoplasm
  Function: Catalyzes the phosphorylation of the 3'-hydroxyl group of dephosphocoenzyme A to form coenzyme A.
  Evidence for the pathway: by sequence model
